EC 2.4.2.4: thymidine phosphorylase (BRENDA) (part 10 of 13)
Reaction: thymidine + phosphate = thymine + 2-deoxy-alpha-D-ribose 1-phosphate
Inhibitors (-) in Escherichia coli: 4-(2,5-difluorobenzyl)-N-(2-fluorophenyl)piperazine-1-carbothioamide [Uddin 2018]; 4-(2,5-difluorobenzyl)-N-(2-methoxyphenyl)piperazine-1-carbothioamide [Uddin 2018]; 4-(2,5-difluorobenzyl)-N-(3-fluorophenyl)piperazine-1-carbothioamide [Uddin 2018]; 4-(2,5-difluorobenzyl)-N-(3-methoxyphenyl)piperazine-1-carbothioamide [Uddin 2018]; 4-(2,5-difluorobenzyl)-N-(3-nitrophenyl)piperazine-1-carbothioamide [Uddin 2018]; 4-(2,5-difluorobenzyl)-N-(4-(trifluoromethyl)phenyl)piperazine-1-carbothioamide [Uddin 2018]; 4-(2,5-difluorobenzyl)-N-(4-fluorophenyl)piperazine-1-carbothioamide [Uddin 2018]; 4-(2,5-difluorobenzyl)-N-(4-methoxyphenyl)piperazine-1-carbothioamide [Uddin 2018]; 4-(2,5-difluorobenzyl)-N-(4-nitrophenyl)piperazine-1-carbothioamide [Uddin 2018]; 4-(2,5-difluorobenzyl)-N-(m-tolyl)piperazine-1-carbothioamide [Uddin 2018]; 4-(2,5-difluorobenzyl)-N-(o-tolyl)piperazine-1-carbothioamide [Uddin 2018]; 4-(2,5-difluorobenzyl)-N-(p-tolyl)piperazine-1-carbothioamide [Uddin 2018]; synthesis and molecular docking study of piperazine derivatives as potent inhibitor of thymidine phosphorylase, overview [Uddin 2018]; N-(2-bromophenyl)-4-(2,5-difluorobenzyl)piperazine-1-carbothioamide [Uddin 2018]; N-(2-chlorophenyl)-4-(2,5-difluorobenzyl)piperazine-1-carbothioamide [Uddin 2018]; N-(3,4-dichlorophenyl)-4-(2,5-difluorobenzyl)piperazine-1-carbothioamide [Uddin 2018]; N-(3-bromophenyl)-4-(2,5-difluorobenzyl)piperazine-1-carbothioamide [Uddin 2018]; N-(4-bromophenyl)-4-(2,5-difluorobenzyl)piperazine-1-carbothioamide [Uddin 2018]; N-(adamantan-1-yl)-4-(2,5-difluorobenzyl)piperazine-1-carbothioamide [Uddin 2018]; ethyl 4-(4-chlorophenyl)-2-oxo-6-([(pyridin-4-yl)formohydrazido]methyl)-1,2,3,4-tetrahydropyrimidine-5-carboxylate [Iftikhar 2018]; ethyl 4-(4-chlorophenyl)-2-oxo-6-([[(5-phenyl-2-sulfanylidene-1,3,4-oxadiazol-3(2H)-yl)methyl]amino]methyl)-1,2,3,4-tetrahydropyrimidine-5-carboxylate [Iftikhar 2018]; ethyl 4-(4-chlorophenyl)-2-oxo-6-[[(E)-(2-oxo-1,2-dihydro-3H-indol-3-ylidene)amino]methyl]-1,2,3,4-tetrahydropyrimidine-5-carboxylate [Iftikhar 2018]; ethyl 4-(4-chlorophenyl)-6-((3-methyl-5-oxo-2H-pyrazol-1(5H)-yl)methyl)-2-oxo-1,2,3,4-tetrahydropyrimidine-5-carboxylate [Iftikhar 2018]; ethyl 4-(4-chlorophenyl)-6-([(E)-[(4-chlorophenyl)methylidene]amino]methyl)-2-oxo-1,2,3,4-tetrahydropyrimidine-5-carboxylate [Iftikhar 2018]; ethyl 4-(4-chlorophenyl)-6-([(E)-[(4-methoxyphenyl)methylidene]amino]methyl)-2-oxo-1,2,3,4-tetrahydropyrimidine-5-carboxylate [Iftikhar 2018]
Inhibitors (-) in Escherichia coli: ethyl 4-(4-chlorophenyl)-6-methyl-2-oxo-1,2,3,4-tetrahydropyrimidine-5-carboxylate [Iftikhar 2018]; ethyl 4-(4-chlorophenyl)-6-[([[5-(4-chlorophenyl)-2-sulfanylidene-1,3,4-oxadiazol-3(2H)-yl]methyl]amino)methyl]-2-oxo-1,2,3,4-tetrahydropyrimidine-5-carboxylate [Iftikhar 2018]; ethyl 4-(4-chlorophenyl)-6-[([[5-(4-methoxyphenyl)-2-sulfanylidene-1,3,4-oxadiazol-3(2H)-yl]methyl]amino)methyl]-2-oxo-1,2,3,4-tetrahydropyrimidine-5-carboxylate [Iftikhar 2018]; ethyl 4-(4-chlorophenyl)-6-[([[5-(4-methylphenyl)-2-sulfanylidene-1,3,4-oxadiazol-3(2H)-yl]methyl]amino)methyl]-2-oxo-1,2,3,4-tetrahydropyrimidine-5-carboxylate [Iftikhar 2018]; ethyl 6-((1H-imidazol-1-yl)methyl)-4-(4-chlorophenyl)-2-oxo-1,2,3,4-tetrahydro-pyrimidine-5-carboxylate [Iftikhar 2018]; ethyl 6-((2-aminobenzoyloxy)methyl)-4-(4-chlorophenyl)-2-oxo-1,2,3,4-tetra-hydropyrimidine-5-carboxylate [Iftikhar 2018]; ethyl 6-((benzylamino)methyl)-4-(4-chlorophenyl)-2-oxo-1,2,3,4-tetrahydro-pyrimidine-5-carboxylate [Iftikhar 2018]; ethyl 6-(benzoyloxymethyl)-4-(4-chlorophenyl)-2-oxo-1,2,3,4-tetrahydro-pyrimidine-5-carboxylate [Iftikhar 2018]; ethyl 6-([(E)-[(4-bromophenyl)methylidene]amino]methyl)-4-(4-chlorophenyl)-2-oxo-1,2,3,4-tetrahydropyrimidine-5-carboxylate [Iftikhar 2018]; ethyl 6-methyl-2-oxo-4-phenyl-1,2,3,4-tetrahydropyrimidine-5-carboxylate [Iftikhar 2018]; ethyl 6-[([[5-(4-bromophenyl)-2-sulfanylidene-1,3,4-oxadiazol-3(2H)-yl]methyl]amino)methyl]-4-(4-chlorophenyl)-2-oxo-1,2,3,4-tetrahydropyrimidine-5-carboxylate [Iftikhar 2018]; design, synthesis, in-vitro thymidine phosphorylase inhibition, in-vivo antiangiogenic and in-silico studies of C-6 substituted dihydropyrimidines, molecular docking study, overview. No inhibition by ethyl 4-(4-chlorophenyl)-6-((4-nitrobenzoyloxy)methyl)-2-oxo-1,2,3,4-tetra-hydropyrimidine-5-carboxylate, ethyl 4-(4-chlorophenyl)-6-([(E)-[(4-nitrophenyl)methylidene]amino]methyl)-2-oxo-1,2,3,4-tetrahydropyrimidine-5-carboxylate, 5-acetyl-4-(4-chlorophenyl)-6-methyl-3,4-dihydropyrimidin-2(1H)-one, ethyl 4-(3,4-dihydroxyphenyl)-6-methyl-2-oxo-1,2,3,4-tetrahydropyrimidine-5-carboxylate, 5-acetyl-1,6-dimethyl-4-phenyl-3,4-dihydropyrimidin-2(1H)-one, 5-acetyl-1,6-dimethyl-4-phenyl-3,4-dihydropyrimidin-2(1H)-one, ethyl 1-benzyl-6-methyl-2-oxo-4-phenyl-1,2,3,4-tetrahydropyrimidine-5-carboxylate, ethyl 6-methyl-2-oxo-4-phenyl-1,2,3,4-tetrahydropyrimidine-5-carboxylate, 5-acetyl-6-methyl-4-phenyl-3,4-dihydropyrimidin-2(1H)-one, ethyl 4-(3-hydroxyphenyl)-6-methyl-2-oxo-1,2,3,4-tetrahydropyrimidine-5-carboxylate, and 5-acetyl-4-(3-hydroxyphenyl)-6-methyl-3,4-dihydropyrimidin-2(1H)-one [Iftikhar 2018]
Inhibitors (-) in Escherichia coli: 2-[(5-(3-chlorophenyl)-4H-1,2,4-triazol-3-yl)thio]acetic acid [Shahzad 2019]; 2-[(5-(3-chlorophenyl)-4H-1,2,4-triazol-3-yl)thio]propanoic acid [Shahzad 2019]; 2-[(5-(4-chlorophenyl)-4H-1,2,4-triazol-3-yl)thio]acetic acid (the angiogenic response of 4d is estimated using the chick chorionic allantoic membrane (CAM) assay) [Shahzad 2019]; 2-[(5-(4-chlorophenyl)-4H-1,2,4-triazol-3-yl)thio]propanoic acid [Shahzad 2019]; 2-[(5-(4-methylphenyl)-4H-1,2,4-triazol-3-yl)thio]acetic acid [Shahzad 2019]; 2-[(5-(4-nitrophenyl)-4H-1,2,4-triazol-3-yl)thio]acetic acid [Shahzad 2019]; 4,5-diphenyl-2,4-dihydro-3H-1,2,4-triazole-3-thione [Shahzad 2019]; 5-(3-chlorophenyl)-4H-1,2,4-triazole-3-thiol [Shahzad 2019]; 5-(3-pyridyl)-4-phenyl-2,4-dihydro-3H-1,2,4-triazole-3-thione [Shahzad 2019]; 5-(4-chlorophenyl)-4H-1,2,4-triazole-3-thiol [Shahzad 2019]; 5-(4-pyridyl)-4-phenyl-2,4-dihydro-3H-1,2,4-triazole-3-thione (binding mode, modeling) [Shahzad 2019]; KIN59 [Shahzad 2019]; synthesis of 1,2,4-triazoles as thymidine phosphorylase inhibitors and possible future anti-tumor drugs for treatment of human disease. Molecular docking study. Cytoxicity study. No inhibition by 5-(4-methylphenyl)-4H-1,2,4-triazole-3-thiol, 5-(4-nitrophenyl)- 4H-1,2,4-triazole-3-thiol, 5-(4-methylphenyl)-4-phenyl-2,4-dihydro-3H-1,2,4-triazole-3-thione, 5-(3,4,5-trimethoxyphenyl)-4-phenyl-2,4-dihydro-3H-1,2,4-triazole-3-thione, 5-(3-chlorophenyl)-4-phenyl-2,4-dihydro-3H-1,2,4-triazole-3-thione, 5-(4-chlorophenyl)-4-phenyl-2,4-dihydro-3H-1,2,4-triazole-3-thione, and 2-[(5-phenyl-4H-1,2,4-triazol-3-yl)thio]acetic acid [Shahzad 2019]; (E)-N'-(2,3-dimethoxybenzylidene)isoquinoline-3-carbohydrazide [Zaman 2019a]; (E)-N'-(2,4-dichlorobenzylidene)isoquinoline-3-carbohydrazide [Zaman 2019a]; (E)-N'-(2-cyanobenzylidene)isoquinoline-3-carbohydrazide [Zaman 2019a]; (E)-N'-(2-nitrobenzylidene)isoquinoline-3-carbohydrazide [Zaman 2019a]; (E)-N'-(3,5-dichloro-2-hydroxybenzylidene)isoquinoline-3-carbohydrazide [Zaman 2019a]; (E)-N'-(3-cyanobenzylidene)isoquinoline-3-carbohydrazide [Zaman 2019a]; (E)-N'-(3-hydroxy-5-methoxybenzylidene)isoquinoline-3-carbohydrazide [Zaman 2019a]; (E)-N'-(4-chlorobenzylidene)isoquinoline-3-carbohydrazide [Zaman 2019a]; (E)-N'-(4-cyanobenzylidene)isoquinoline-3-carbohydrazide [Zaman 2019a]; (E)-N'-(4-nitrobenzylidene)isoquinoline-3-carbohydrazide [Zaman 2019a]; (E)-N'-(5-bromo-2-methoxybenzlidene)isoquinoline-3-carbohydrazide [Zaman 2019a]; (E)-N'-(anthracen-9-ylmethylen)isoquinoline-3-carbohydrazide [Zaman 2019a]
Inhibitors (-) in Escherichia coli: (Z)-N'-(1-(4-nitrophenyl)ethylidene)isoquinoline-3-carbohydrazide [Zaman 2019a]; (Z)-N'-(3-chloro-4-hydroxybenzylidene)isoquinoline-3-carbohydrazide [Zaman 2019a]; (Z)-N'-(4-hydroxy-3,5-dimethoxybenzylidene)isoquinoline-3-carbohydrazide [Zaman 2019a]; 5-chloro-6-[1-(2-iminopyrrolidinyl)methyl] uracil hydrochloride (TPI) [Zaman 2019a, Taha 2020]; 7-deazaxanthine (7DX) [Zaman 2019a, Taha 2020]; in vitro study of thymidine phosphorylase inhibition, overview. Sixteen analogs of N-benzyliden-isoquinoline-3-carbohydrazide are synthesized and evaluated their inhibitory activity against thymidine phosphorylase enzyme, molecular docking study using structure with PDB ID 4EAD as template. No inhibition by (Z)-N'-(3-methoxy-4-(phenoxymethyl)benzylidene)isoquinoline-3-carbohydrazide [Zaman 2019a]; 2-(2-methyl-1H-indol-3-yl)-N'-(2,4,6-trihydroxybenzylidene)acetohydrazide [Taha 2020]; 2-(2-methyl-1H-indol-3-yl)-N'-(2-methylbenzylidene)acetohydrazide [Taha 2020]; 2-(2-methyl-1H-indol-3-yl)-N'-(2-nitrobenzylidene)acetohydrazide [Taha 2020]; 2-(2-methyl-1H-indol-3-yl)-N'-(3-methylbenzylidene)acetohydrazide [Taha 2020]; 2-(2-methyl-1H-indol-3-yl)-N'-(3-nitrobenzylidene)acetohydrazide [Taha 2020]; 2-(2-methyl-1H-indol-3-yl)-N'-(4-methylbenzylidene)acetohydrazide [Taha 2020]; 2-(2-methyl-1H-indol-3-yl)-N'-(4-nitrobenzylidene)acetohydrazide [Taha 2020]; methyl-4-((2-(2-(2-methyl-1H-indol-3-yl)acetyl)hydrazono)methyl)benzoate [Taha 2020]; synthesis of indole-based acetohydrazide derivatives as inhibitors and molecular docking study using structure with PDB ID 4EAD as template, re-docking of the original ligand 3'-azido-2'-fluoro-dideoxyuridine into the active site. No inhibition by N'-(2,4-dimethoxybenzylidene)-2-(2-methyl-1H-indol-3-yl)acetohydrazide [Taha 2020]; N'-(2,3-dihydroxybenzylidene)-2-(2-methyl-1H-indol-3-yl)acetohydrazide [Taha 2020]; N'-(2,4-dihydroxybenzylidene)-2-(2-methyl-1H-indol-3-yl)acetohydrazide [Taha 2020]; N'-(2,5-dihydroxybenzylidene)-2-(2-methyl-1H-indol-3-yl)acetohydrazide [Taha 2020]; N'-(2-hydroxybenzylidene)-2-(2-methyl-1H-indol-3-yl)acetohydrazide [Taha 2020]; N'-(2-methoxybenzylidene)-2-(2-methyl-1H-indol-3-yl)acetohydrazide [Taha 2020]; N'-(3,4-dihydroxybenzylidene)-2-(2-methyl-1H-indol-3-yl)acetohydrazide [Taha 2020]; N'-(3,5-dihydroxybenzylidene)-2-(2-methyl-1H-indol-3-yl)acetohydrazide [Taha 2020]; N'-(3-chlorobenzylidene)-2-(2-methyl-1H-indol-3-yl)acetohydrazide [Taha 2020]; N'-(3-hydroxy-4-methoxybenzylidene)-2-(2-methyl-1H-indol-3-yl)acetohydrazide [Taha 2020]
Inhibitors (-) in Escherichia coli: N'-(3-hydroxybenzylidene)-2-(2-methyl-1H-indol-3-yl)acetohydrazide [Taha 2020]; N'-(4-(dimethylamino)benzylidene)-2-(2-methyl-1H-indol-3-yl)acetohydrazide [Taha 2020]; N'-(4-chlorobenzylidene)-2-(2-methyl-1H-indol-3-yl)acetohydrazide [Taha 2020]; N'-(4-hydroxybenzylidene)-2-(2-methyl-1H-indol-3-yl)acetohydrazide [Taha 2020]; (2R,3R,4S,5R)-9-(3,4-dihydroxy-5-trityloxymethyl-tetrahydrofuran-2-yl)-1,9-dihydropurin-6-one (KIN59) [Bera 2016]; 2'-fluoro-3'-azido-2',3'-dideoxyuridine (N3FddU) [Bera 2016]; 3'-azidothymidine (AZT) [Bera 2016]; 6-aminothymine [Bera 2016]; an array of structurally diverse non-nucleobase derivatives has beens designed, synthesized and established as promising TP inhibitors, structure-function analysis, overview [Bera 2016]; thymine (the substrate is a non-competitive inhibitor of the enzyme) [Bera 2016]; TP65 [Bera 2016]; (2E)-3-phenylprop-2-enoic acid [Javaid 2019]; (6aS)-1,2,9,10-tetramethoxy-6-methyl-5,6,6a,7-tetrahydro-4H-dibenzo[de,g]quinoline (uncompetitive inhibition) [Javaid 2019]; 2,3,5-trihydroxy-6',7-dimethoxyflavone [Javaid 2019]; 2H-1-benzopyran-2-one (uncompetitive inhibition) [Javaid 2019]; 3,3',4',5-tetrahydroxy-6-methoxyflavone (mixed-type inhibition) [Javaid 2019]; 4,4'-[(2R,3S)-2,3-dimethylbutane-1,4-diyl]di(benzene-1,2-diol) (competitive inhibition) [Javaid 2019]; 4-methoxy-7H-furo[3,2-g][1]benzopyran-7-one [Javaid 2019]; 6-methoxy-2-oxo-2H-1-benzopyran-7-yl 6-O-[(2R,3R,4R)-3,4-dihydroxy-4-(hydroxymethyl)oxolan-2-yl]-beta-D-glucopyranoside (uncompetitive inhibition) [Javaid 2019]; 7-hydroxy-6-methoxy-2H-1-benzopyran-2-one (non-competitive inhibition) [Javaid 2019]; 8,8-dimethyl-2H,8H-benzo[1,2-b:3,4-b']dipyran-2-one (uncompetitive inhibition) [Javaid 2019]; flavone (uncompetitive inhibition) [Javaid 2019]; natural compounds as angiogenic enzyme thymidine phosphorylase inhibitors, in vitro biochemical inhibition, mechanistic, and in silico modeling and molecular docking studies, enzyme-bound structure modelling, overview. No inhibition by 4',5,7-trihydroxyflavone, 5,7-dihydroxyflavone, 9,10-dimethoxy-5,6,9,12-tetrahydro-2H-[1,3]dioxolo[4,5-g]isoquinolino[3,2-a]isoquinolin-7-ium, [(1R,9aR)-octahydro-2H-quinolizin-1-yl]methanol, 3,4,5-trihydroxybenzoic acid, and 4-hydroxy-3-methoxybenzoic acid. Cytotoxicity MTT assay on 3T3 cell line [Javaid 2019]; tipiracil [Javaid 2019]; 5,5'-butane-1,4-diylbis(4-(4-nitrophenyl)-3-[(3-methylbut-2-en-1-yl)sulfanyl])-4H-1,2,4-triazole [Korol 2023]; 5,5'-butane-1,4-diylbis(4-heptyl-3-[(3-methylbut-2-en-1-yl)sulfanyl])-4H-1,2,4-triazole [Korol 2023]
Inhibitors (-) in Escherichia coli: 5,5'-butane-1,4-diylbis(4-hexyl-3-[(3-methylbut-2-en-1-yl)sulfanyl])-4H-1,2,4-triazole (most potent inhibitor) [Korol 2023]; 5,5'-butane-1,4-diylbis(4-methyl-3-[(3-methylbut-2-en-1-yl)sulfanyl])-4H-1,2,4-triazole [Korol 2023]; 5,5'-butane-1,4-diylbis(4-octyl-3-[(3-methylbut-2-en-1-yl)sulfanyl])-4H-1,2,4-triazole [Korol 2023]; 5,5'-butane-1,4-diylbis(4-phenyl-3-[(3-methylbut-2-en-1-yl)sulfanyl])-4H-1,2,4-triazole [Korol 2023]; 7-[4-(4-tert-butylbenzene-1-sulfonyl)piperazin-1-yl]-1-cyclopropyl-6-fluoro-4-oxo-1,4-dihydroquinoline-3-carboxylic acid [Shahzad 2020]; 7-[4-(benzenesulfonyl)piperazin-1-yl]-1-cyclopropyl-6-fluoro-4-oxo-1,4-dihydroquinoline-3-carboxylic acid [Shahzad 2020]; methyl 1-cyclopropyl-6-fluoro-4-oxo-7-(piperazin-1-yl)-1,4-dihydroquinoline-3-carboxylate [Shahzad 2020]; methyl 1-cyclopropyl-6-fluoro-4-oxo-7-[4-(phenylacetyl)piperazin-1-yl]-1,4-dihydroquinoline-3-carboxylate (most potent inhibitor) [Shahzad 2020]; methyl 1-cyclopropyl-6-fluoro-7-[4-(4-methylbenzene-1-sulfonyl)piperazin-1-yl]-4-oxo-1,4-dihydroquinoline-3-carboxylate [Shahzad 2020]; methyl 1-cyclopropyl-6-fluoro-7-[4-(4-nitrobenzene-1-sulfonyl)piperazin-1-yl]-4-oxo-1,4-dihydroquinoline-3-carboxylate [Shahzad 2020]; methyl 1-cyclopropyl-6-fluoro-7-[4-(morpholine-4-carbonyl)piperazin-1-yl]-4-oxo-1,4-dihydroquinoline-3-carboxylate [Shahzad 2020]; methyl 1-cyclopropyl-6-fluoro-7-[4-[2-(4-methylanilino)-2-oxoethyl]piperazin-1-yl]-4-oxo-1,4-dihydroquinoline-3-carboxylate [Shahzad 2020]; methyl 7-(4-acetylpiperazin-1-yl)-1-cyclopropyl-6-fluoro-4-oxo-1,4-dihydroquinoline-3-carboxylate [Shahzad 2020]; methyl 7-[4-(4-chlorobenzene-1-sulfonyl)piperazin-1-yl]-1-cyclopropyl-6-fluoro-4-oxo-1,4-dihydroquinoline-3-carboxylate [Shahzad 2020]; methyl 7-[4-(4-tert-butylbenzene-1-sulfonyl)piperazin-1-yl]-1-cyclopropyl-6-fluoro-4-oxo-1,4-dihydroquinoline-3-carboxylate [Shahzad 2020]; methyl 7-[4-(bromoacetyl)piperazin-1-yl]-1-cyclopropyl-6-fluoro-4-oxo-1,4-dihydroquinoline-3-carboxylate [Shahzad 2020]; 1-[2-(3-amino-5-methyl-2,4-dioxo-3,4-dihydropyridin-1(2H)-yl)ethyl]-4-[4-(dimethylamino)phenyl]pyridin-1-ium bromide (the compound, which is used as sensor for the detection of the enzyme, gives a fluorescent signal due to twisted intramolecular charge transfer process induced by binding with the active site of the enzyme) [Petaccia 2021]; 1-[3-(3-amino-5-methyl-2,4-dioxo-3,4-dihydropyridin-1(2H)-yl)propyl]-4-[4-(dimethylamino)phenyl]pyridin-1-ium bromide [Petaccia 2021]
Inhibitors (-) in Escherichia coli: 1-[4-(3-amino-5-methyl-2,4-dioxo-3,4-dihydropyridin-1(2H)-yl)butyl]-4-[4-(dimethylamino)phenyl]pyridin-1-ium bromide [Petaccia 2021]; 2-11 methyl 4-(4-ethoxyphenyl)-6-methyl-2-oxo-1,2,3,4-tetrahydropyrimidine-5-carboxylate [Cui 2023]; 7-deazaxanthine (82% inhibition at 0.5 mM) [Cui 2023]; methyl 4-(2,3-dimethoxyphenyl)-6-methyl-2-oxo-1,2,3,4-tetrahydropyrimidine-5-carboxylate [Cui 2023]; methyl 4-(2,5-dimethoxyphenyl)-6-methyl-2-oxo-1,2,3,4-tetrahydropyrimidine-5-carboxylate [Cui 2023]; methyl 4-(2,6-dichlorophenyl)-6-methyl-2-oxo-1,2,3,4-tetrahydropyrimidine-5-carboxylate [Cui 2023]; methyl 4-(2-(benzyloxy)phenyl)-6-methyl-2-oxo-1,2,3,4-tetrahydropyrimidine-5-carboxylate [Cui 2023]; methyl 4-(2-chlorophenyl)-6-methyl-2-oxo-1,2,3,4-tetrahydropyrimidine-5-carboxylate [Cui 2023]; methyl 4-(2-fluoro-4-methoxyphenyl)-6-methyl-2-oxo-1,2,3,4-tetrahydropyrimidine-5-carboxylate [Cui 2023]; methyl 4-(2-fluorophenyl)-6-methyl-2-oxo-1,2,3,4-tetrahydropyrimidine-5-carboxylate [Cui 2023]; methyl 4-(2-methoxyphenyl)-6-methyl-2-oxo-1,2,3,4-tetrahydropyrimidine-5-carboxylate [Cui 2023]; methyl 4-(3,4-dimethoxyphenyl)-6-methyl-2-oxo-1,2,3,4-tetrahydropyrimidine-5-carboxylate [Cui 2023]; methyl 4-(3-(benzyloxy)-4-methoxyphenyl)-6-methyl-2-oxo-1,2,3,4-tetrahydropyrimidine-5-carboxylate [Cui 2023]; methyl 4-(3-(benzyloxy)phenyl)-6-methyl-2-oxo-1,2,3,4-tetrahydropyrimidine-5-carboxylate [Cui 2023]; methyl 4-(3-bromo-4,5-dimethoxyphenyl)-6-methyl-2-oxo-1,2,3,4-tetrahydropyrimidine-5-carboxylate [Cui 2023]; methyl 4-(3-chloro-4-hydroxyphenyl)-6-methyl-2-oxo-1,2,3,4-tetrahydropyrimidine-5-carboxylate [Cui 2023]; methyl 4-(3-hydroxyphenyl)-6-methyl-2-oxo-1,2,3,4-tetrahydropyrimidine-5-carboxylate [Cui 2023]; methyl 4-(4-(benzyloxy)phenyl)-6-methyl-2-oxo-1,2,3,4-tetrahydropyrimidine-5-carboxylate [Cui 2023]; methyl 4-(4-(dimethylamino) phenyl)-6-methyl-2-oxo-1,2,3,4-tetrahydropyrimidine-5-carboxylate [Cui 2023]; methyl 4-(4-acetoxy-3-methoxyphenyl)-6-methyl-2-oxo-1,2,3,4-tetrahydropyrimidine-5-carboxylate [Cui 2023]; methyl 4-(4-bromophenyl)-6-methyl-2-oxo-1,2,3,4-tetrahydropyrimidine-5-carboxylate [Cui 2023]; methyl 4-(4-chlorophenyl)-6-methyl-2-oxo-1,2,3,4-tetrahydropyrimidine-5-carboxylate [Cui 2023]; methyl 4-(4-fluoro-3-methoxyphenyl)-6-methyl-2-oxo-1,2,3,4-tetrahydropyrimidine-5-carboxylate [Cui 2023]; methyl 4-(4-hydroxy-3,5-dimethoxyphenyl)-6-methyl-2-oxo-1,2,3,4-tetrahydropyrimidine-5-carboxylate [Cui 2023]; methyl 4-(4-hydroxyphenyl)-6-methyl-2-oxo-1,2,3,4-tetrahydropyrimidine-5-carboxylate [Cui 2023]
Inhibitors (-) in Escherichia coli: methyl 4-(4-isopropylphenyl)-6-methyl-2-oxo-1,2,3,4-tetrahydropyrimidine-5-carboxylate [Cui 2023]; methyl 4-(4-methoxyphenyl)-6-methyl-2-oxo-1,2,3,4-tetrahydropyrimidine-5-carboxylate [Cui 2023]; methyl 4-(furan-2-yl)-6-methyl-2-oxo-1,2,3,4-tetrahydropyrimidine-5-carboxylate [Cui 2023]; methyl 4-butyl-6-methyl-2-oxo-1,2,3,4-tetrahydropyrimidine-5-carboxylate [Cui 2023]; methyl 4-ethyl-6-methyl-2-oxo-1,2,3,4-tetrahydropyrimidine-5-carboxylate [Cui 2023]; methyl 4-isobutyl-6-methyl-2-oxo-1,2,3,4-tetrahydropyrimidine-5-carboxylate [Cui 2023]; methyl 6-methyl-2-oxo-4-(4-(trifluoromethyl)phenyl)-1,2,3,4-tetrahydropyrimidine-5-carboxylate (non-competitive inhibition) [Cui 2023]; methyl 6-methyl-2-oxo-4-(thiophen-2-yl)-1,2,3,4-tetrahydropyrimidine-5-carboxylate [Cui 2023]; methyl 6-methyl-2-oxo-4-(thiophen-3-yl)-1,2,3,4-tetrahydropyrimidine-5-carboxylate [Cui 2023]; methyl 6-methyl-2-oxo-4-phenyl-1,2,3,4-tetrahydropyrimidine-5-carboxylate (non-competitive inhibition) [Cui 2023]; methyl 6-methyl-4-(3-nitrophenyl)-2-oxo-1,2,3,4-tetrahydropyrimidine-5-carboxylate [Cui 2023]; methyl 6-methyl-4-(4-nitrophenyl)-2-oxo-1,2,3,4-tetrahydropyrimidine-5-carboxylate (non-competitive inhibition) [Cui 2023]; methyl 6-methyl-4-(5-methylfuran-2-yl)-2-oxo-1,2,3,4-tetrahydropyrimidine-5-carboxylate [Cui 2023]; methyl 6-methyl-4-(5-methylthiophen-2-yl)-2-oxo-1,2,3,4-tetrahydropyrimidine-5-carboxylate [Cui 2023]; methyl 6-methyl-4-(naphthalen-2-yl)-2-oxo-1,2,3,4-tetrahydropyrimidine-5-carboxylate [Cui 2023]; not inhibited by cycloheximide [Cui 2023]; tipiracil hydrochloride (92% inhibition at 0.5 mM) [Cui 2023]; 4-hydroxyl-N'-[(E)-(2,3,4-trihydroxylphenyl)methylidene]benzohydrazide (26% inhibition at 0.5 mM) [Javaid 2020]; 4-hydroxyl-N'-[(E)-(2,4,5-trihydroxylphenyl)methylidene]benzohydrazide (99% inhibition at 0.5 mM) [Javaid 2020]; 4-hydroxyl-N'-[(E)-(2,4,6-trihydroxylphenyl)methylidene]benzohydrazide (8% inhibition at 0.5 mM) [Javaid 2020]; 4-hydroxyl-N'-[(E)-(2-methylphenyl)methylidene]benzohydrazide (99% inhibition at 0.5 mM) [Javaid 2020]; 4-hydroxyl-N'-[(E)-(3-hydroxylphenyl)methylidene]benzohydrazide (99% inhibition at 0.5 mM) [Javaid 2020]; 4-hydroxyl-N'-[(E)-(4-hydroxylphenyl)methylidene]benzohydrazide (99% inhibition at 0.5 mM) [Javaid 2020]; 4-hydroxyl-N'-[(E)-1-(2-hydroxylphenyl)ethylidene]benzohydrazide (25% inhibition at 0.5 mM) [Javaid 2020]; 4-hydroxyl-N'-[(E)-[2-(methoxy)phenyl]methylidene]benzohydrazide (99% inhibition at 0.5 mM) [Javaid 2020]
Inhibitors (-) in Escherichia coli: 4-hydroxyl-N'-[(E)-[2-hydroxyl-5-(methoxy)phenyl]methylidene]benzo-hydrazide (99.9% inhibition at 0.5 mM) [Javaid 2020]; 4-hydroxyl-N'-[(E)-[4-(methoxy)phenyl]methylidene]benzohydrazide (99.8% inhibition at 0.5 mM) [Javaid 2020]; 4-hydroxyl-N'-[(E)-[4-(methylsulfanyl)phenyl]methylidene]benzohydrazide (23% inhibition at 0.5 mM) [Javaid 2020]; 4-hydroxyl-N-[(E)-(2-hydroxyl-3-methoxyphenyl)methylidene]benzohydrazide (86.9% inhibition at 0.5 mM) [Javaid 2020]; 4-hydroxyl-N-[(E)-(2-hydroxylphenyl)methylidene]benzohydrazide (99.6% inhibition at 0.5 mM) [Javaid 2020]; 7-deazaxanthine (99% inhibition at 0.5 mM) [Javaid 2020]; N'-[(E)-(5-chloro-2-hydroxyphenyl)methylidene]-4-hydroxybenzohydrazide (12.4% inhibition at 0.5 mM) [Javaid 2020]; N'-[(E)-[4-(dimethylamino)phenyl]methylidene]4-hydroxylbenzohydrazide (20% inhibition at 0.5 mM) [Javaid 2020]; N-[(E)-(2,3-dihydroxylphenyl)methylidene]-4-hydroxylbenzohydrazide (99.9% inhibition at 0.5 mM) [Javaid 2020]; N-[(E)-(2,4-dichlorophenyl)methylidene]-4-hydroxylbenzohydrazide (20% inhibition at 0.5 mM) [Javaid 2020]; N-[(E)-(3,4-dihydroxylphenyl)methylidene]-4-hydroxylbenzohydrazide (uncompetitive inhibition, 99.3% inhibition at 0.5 mM) [Javaid 2020]; N-[(E)-(3,5-dibromo-2-hydroxylphenyl)methylidene]-4-hydroxylbenzohydrazide (non-competitive inhibition, 99.9% inhibition at 0.5 mM) [Javaid 2020]; N-[(E)-(3-chlorophenyl)methylidene]-4-hydroxylbenzohydrazide (99% inhibition at 0.5 mM) [Javaid 2020]; N-[(E)-(4-bromophenyl)methylidene]-4-hydroxylbenzohydrazide (uncompetitive inhibition, 96.6% inhibition at 0.5 mM) [Javaid 2020]; N-[(E)-(4-chlorophenyl)methylidene]-4-hydroxylbenzohydrazide (uncompetitive inhibition, 99% inhibition at 0.5 mM) [Javaid 2020]; N-[(E)-(5-bromo-2-hydroxylphenyl)methylidene]-4-hydroxylbenzohydrazide (38.6% inhibition at 0.5 mM) [Javaid 2020]; N-[(E)-1-(2,4-dihydroxylphenyl)ethylidene]-4-hydroxylbenzohydrazide (30% inhibition at 0.5 mM) [Javaid 2020]; N-[(E)-1-(2,5-dihydroxylphenyl)ethylidene]-4-hydroxylbenzohydrazide (99.3% inhibition at 0.5 mM) [Javaid 2020]; N-[(E)-1-(2,5-dihydroxylphenyl)propylidene]-4-hydroxylbenzohydrazide (uncompetitive inhibition, 99% inhibition at 0.5 mM) [Javaid 2020]; N-[(E)-1-(2,6-dihydroxylphenyl)ethylidene]-4-hydroxylbenzohydrazide (uncompetitive inhibition, 93% inhibition at 0.5 mM) [Javaid 2020]; N-[(E)-[3,4-bis(methoxy)phenyl]methylidene]-4-hydroxylbenzohydrazide (99% inhibition at 0.5 mM) [Javaid 2020]; N-[(E)-[3-ethoxy-2-hydroxylphenyl]methylidene]-4-hydroxylbenzohydrazide (82.4% inhibition at 0.5 mM) [Javaid 2020]
Inhibitors (-) in Escherichia coli: tipiracil (99% inhibition at 0.5 mM) [Javaid 2020]
Ki in Escherichia coli: 12.5 mM for NSC 65043 [McNally 2003]; 0.4 mM for 2,2'-O-anhydrouridine (pH 7.5, 25°C, activity with 4-thiothymidine) [Panova 2004]; 0.4 mM for 5-fluoro-1-(tetrahydrofur-2-yl)uracil (pH 7.5, 25°C, activity with thymidine) [Panova 2004]; 0.45 mM for 5-fluoro-1-(tetrahydrofur-2-yl)uracil (pH 7.5, 25°C, activity with 4-thiothymidine) [Panova 2004]; 0.5 mM for 2,2'-O-anhydrouridine (pH 7.5, 25°C, activity with thymidine) [Panova 2004]; 1.5 mM for 1-(2-hydroxyethoxymethyl)thymine (pH 7.5, 25°C, activity with 4-thiothymidine) [Panova 2004]; 0.06 mM for uridine (in 50 mM potassium phosphate buffer, pH 6.5, 25°C) [Panova 2007]; 0.12 mM for methyluridine (in 50 mM potassium phosphate buffer, pH 6.5, 25°C) [Panova 2007]; 0.4 mM for 5'-bromo-5'-deoxythymidine (25°C, pH 6.5) [Panova 2007]; 0.4 mM for 5'-iodo-5'-deoxythymidine (25°C, pH 6.5) [Panova 2007]; 0.4 mM for 5'-bromo-5'-deoxythymidine (in 50 mM potassium phosphate buffer, pH 6.5, 25°C) [Panova 2007]; 0.4 mM for 5'-iodo-5'-deoxythymidine (in 50 mM potassium phosphate buffer, pH 6.5, 25°C) [Panova 2007]; 0.45 mM for ftorafur (25°C, pH 6.5) [Panova 2007]; 0.45 mM for 1-(2''-deoxy-beta-D-threo-pentafuranosyl)thymine (25°C, pH 6.5) [Panova 2007]; 0.45 mM for ftorafur (in 50 mM potassium phosphate buffer, pH 6.5, 25°C) [Panova 2007]; 0.45 mM for 1-(2'-deoxy-beta-D-threo-pentafuranosyl)thymine (in 50 mM potassium phosphate buffer, pH 6.5, 25°C) [Panova 2007]; 0.6 mM for 3'-amino-3'-deoxythymidine (25°C, pH 6.5) [Panova 2007]; 0.6 mM for 3'-amino-3'-deoxythymidine (in 50 mM potassium phosphate buffer, pH 6.5, 25°C) [Panova 2007]; 0.85 mM for 3'-Deoxythymidine (25°C, pH 6.5) [Panova 2007]; 0.85 mM for 3'-Deoxythymidine (in 50 mM potassium phosphate buffer, pH 6.5, 25°C) [Panova 2007]; 0.000051 mM for 5-fluoro-6-(1H-imidazol-1-ylmethyl)pyrimidine-2,4(1H,3H)-dione [Kalman 2005]; 0.00037 mM for 5-fluoro-6-[(4H-1,2,4-triazol-4-ylamino)methyl]pyrimidine-2,4(1H,3H)-dione [Kalman 2005]; 0.001 mM for 5-fluoro-6-([[2-hydroxy-1-(hydroxymethyl)ethyl]amino]methyl)pyrimidine-2,4(1H,3H)-dione [Kalman 2005]; 0.0047 mM for 6-(1H-imidazol-1-ylmethyl)pyrimidine-2,4(1H,3H)-dione [Kalman 2005]; 0.0088 mM for 6-([[2-hydroxy-1-(hydroxymethyl)ethyl]amino]methyl)pyrimidine-2,4(1H,3H)-dione [Kalman 2005]; 0.054 mM for 6-(4H-1,2,4-triazol-4-ylmethyl)pyrimidine-2,4(1H,3H)-dione [Kalman 2005]; 0.039 mM for 5'-O-trityl-inosine (against thymidine) [Liekens 2006]; 0.146 mM for 5'-O-trityl-inosine (against phosphate) [Liekens 2006]
Ki in Escherichia coli: inhibition kinetics, overview [Jain 2010]; 0.000011 mM for 5-fluoro-6-[(2-aminoimidazol-1-yl)methyl]uracil [Jain 2010]; 0.0042 mM for 5-fluorouracil (at pH 7.4 and 37°C) [Petaccia 2016]; inhibition kinetics, Lineweaver-Burk plots [Javaid 2017, Javaid 2019]; 0.0078 mM for 5'-O-(4''-bromobenzoyl)-thymidine-3'-O-4''-bromobenzoate (pH not specified in the publication, 30°C) [Javaid 2017]; 0.0114 mM for 5'-O-(3''-bromobenzoyl)-thymidine (pH not specified in the publication, 30°C) [Javaid 2017]; 0.0125 mM for 5'-O-(4''-methylbenzoyl)-thymidine (pH not specified in the publication, 30°C) [Javaid 2017]; 0.0128 mM for 5'-O-(4''-methoxybenzoyl)-thymidine (pH not specified in the publication, 30°C) [Javaid 2017]; 0.044 mM for 4,4'-[(2R,3S)-2,3-dimethylbutane-1,4-diyl]di(benzene-1,2-diol) (pH 7.0, 30°C) [Javaid 2019]; 0.0768 mM for 3,3',4',5-tetrahydroxy-6-methoxyflavone (pH 7.0, 30°C) [Javaid 2019]; 0.1131 mM for 2,3,5-trihydroxy-6',7-dimethoxyflavone (pH 7.0, 30°C) [Javaid 2019]; 0.1811 mM for 8,8-dimethyl-2H,8H-benzo[1,2-b:3,4-b']dipyran-2-one (pH 7.0, 30°C) [Javaid 2019]; 0.1934 mM for 7-hydroxy-6-methoxy-2H-1-benzopyran-2-one (pH 7.0, 30°C) [Javaid 2019]; 0.1951 mM for flavone (pH 7.0, 30°C) [Javaid 2019]; 0.2385 mM for (6aS)-1,2,9,10-tetramethoxy-6-methyl-5,6,6a,7-tetrahydro-4H-dibenzo[de,g]quinoline (pH 7.0, 30°C) [Javaid 2019]; 0.2952 mM for 6-methoxy-2-oxo-2H-1-benzopyran-7-yl 6-O-[(2R,3R,4R)-3,4-dihydroxy-4-(hydroxymethyl)oxolan-2-yl]-beta-D-glucopyranoside (pH 7.0, 30°C) [Javaid 2019]; 0.3442 mM for 4-methoxy-7H-furo[3,2-g][1]benzopyran-7-one (pH 7.0, 30°C) [Javaid 2019]; 0.3497 mM for (2E)-3-phenylprop-2-enoic acid (pH 7.0, 30°C) [Javaid 2019]; 0.4203 mM for 2H-1-benzopyran-2-one (pH 7.0, 30°C) [Javaid 2019]; 0.045 mM for 7-deazaxanthine (at pH 7.0 and 30°C) [Cui 2023]; 0.00175 mM for N-[(E)-(3,5-dibromo-2-hydroxylphenyl)methylidene]-4-hydroxylbenzohydrazide (at pH 7.0 and 30°C) [Javaid 2020]; 0.0805 mM for N-[(E)-(4-bromophenyl)methylidene]-4-hydroxylbenzohydrazide (at pH 7.0 and 30°C) [Javaid 2020]; 0.138 mM for N-[(E)-(4-chlorophenyl)methylidene]-4-hydroxylbenzohydrazide (at pH 7.0 and 30°C) [Javaid 2020]; 0.15905 mM for N-[(E)-1-(2,5-dihydroxylphenyl)propylidene]-4-hydroxylbenzohydrazide (at pH 7.0 and 30°C) [Javaid 2020]; 0.168 mM for N-[(E)-1-(2,6-dihydroxylphenyl)ethylidene]-4-hydroxylbenzohydrazide (at pH 7.0 and 30°C) [Javaid 2020]; 0.17665 mM for N-[(E)-(3,4-dihydroxylphenyl)methylidene]-4-hydroxylbenzohydrazide (at pH 7.0 and 30°C) [Javaid 2020]
IC50 in Escherichia coli: 0.044 mM for 5'-O-trityl-inosine (i.e. KIN59, IC50: 0.044 mM, noncompetitively inhibits, when thymidine or phosphate is the variable substrate. Suppresses thymidine phosphorylase-triggered angiogenesis via a noncompetitive mechanism of action) [Liekens 2004]; 0.232 mM for KIN56 (IC50: 0.232 mM) [Liekens 2004]; 0.0000187 mM for 6-[(2'-aminoimidazol-1'-yl)methyl]-5-bromouracil (IC50: 0.0000187 mM) [Reigan 2005]; 0.0000206 mM for 6-[(2'-aminoimidazol-1'-yl)methyl]-5-chlorouracil (IC50: below 0.0000206 mM) [Reigan 2005]; 0.00056 mM for 6-[(2'-aminoimidazol-1'-yl)methyl]uracil (IC50: 0.00056 mM) [Reigan 2005]; 0.00065 mM for 6-[(4'-aminoimidazol-1'-yl)methyl]-5-bromouracil (IC50: 0.00065 mM) [Reigan 2005]; 0.00073 mM for 6-[(4'-aminoimidazol-1'-yl)methyl]-5-chlorouracil (IC50: 0.00073 mM) [Reigan 2005]; 0.0024 mM for 6-[(2'-nitroimidazol-1'-yl)methyl]uracil (IC50: 0.0024 mM) [Reigan 2005]; 0.0066 mM for 5-bromo-6-[(4'-nitroimidazol-1'-yl)methyl]uracil (IC50: 0.0066 mM) [Reigan 2005]; 0.007 mM for 5-chloro-6-[(4'-nitroimidazol-1'-yl)methyl]uracil (IC50: 0.007 mM) [Reigan 2005]; 0.0138 mM for 6-[(4'-nitroimidazol-1'-yl)methyl]uracil (IC50: 0.0138 mM) [Reigan 2005]; 0.0217 mM for 5-chloro-6-[(2'-nitroimidazol-1'-yl)methyl]uracil (IC50: 0.0217 mM) [Reigan 2005]; 0.0244 mM for 5-bromo-6-[(2'-nitroimidazol-1'-yl)methyl]uracil (IC50: 0.0244 mM) [Reigan 2005]; 0.1014 mM for 6-[(4'-aminoimidazol-1'-yl)methyl]uracil (IC50: 0.1014 mM) [Reigan 2005]; 0.044 mM for 5'-O-trityl-inosine (IC50: 0.044 mM, reversible, noncompetitive inhibition with respect to thymidine and phosphate) [Liekens 2006]; 0.00002 mM for 5-chloro-6-[1-(2-iminopyrrolidinyl)methyl]uracilhydrochloride (in 0.1 M potassium phosphate buffer (pH 7.4), at 25°C) [Reigan 2008]; 0.0016 mM for 6-amino-5-bromouracil (in 0.1 M potassium phosphate buffer (pH 7.4), at 25°C) [Reigan 2008]; 0.0065 mM for 7-deazaxanthine (in 0.1 M potassium phosphate buffer (pH 7.4), at 25°C) [Reigan 2008]; 0.02 mM for 3-([(3-methoxy-4-methylphenyl)imino]methyl)-4Hchromen-4-one (pH 7.6) [Khan 2009]; 0.0393 mM for 7-deazaxanthine [Khan 2009]; 0.04 mM for 3-([(2, 4-dichlorophenyl)imino]methyl)-4H-chromen-4-one (pH 7.6) [Khan 2009]; 0.067 mM for 3-([(3-methylphenyl)imino]methyl)-4H-chromen-4-one (pH 7.6) [Khan 2009]; 0.076 mM for 3-([(2-benzoyl-4-chlorophenyl)imino]methyl)-4Hchromen-4-one (pH 7.6) [Khan 2009]; 0.146 mM for N'-[-(4-oxo-4H-chromen-3-yl)methylidene]propanohydrazide (pH 7.6) [Khan 2009]; 0.15 mM for 3-([(2-([-(4-oxo-4H-chromen-3-yl)methylidene]amino)ethyl)imino] methyl)-4H-chromen-4-one (pH 7.6) [Khan 2009]

References:
[McNally 2003] McNally, V.A.; Gbaj, A.; Douglas, K.T.; Stratford, I.J.; Jaffar, M.; Freeman, S.; Bryce, R.A. Identification of a novel class of inhibitor of human and Escherichia coli thymidine phosphorylase by in silico screening (2003), Bioorg. Med. Chem. Lett., 13, 3705-3709.
[Liekens 2004] Liekens, S.; Hernandez, A.I.; Ribatti, D.; De Clercq, E.; Camarasa, M.J.; Perez-Perez, M.J.; Balzarini, J. The nucleoside derivative 5'-O-trityl-inosine (KIN59)suppresses thymidine phosphorylase-triggered angiogenesis via a noncompetitive mechanism of action (2004), J. Biol. Chem., 279, 29598-29605.
[Reigan 2005] Reigan, P.; Edwards, P.N.; Gbaj, A.; Cole, C.; Barry, S.T.; Page, K.M.; Ashton, S.E.; Luke, R.W.; Douglas, K.T.; Stratford, I.J.; Jaffar, M.; Bryce, R.A.; Freeman, S. Aminoimidazolylmethyluracil analogues as potent inhibitors of thymidine phosphorylase and their bioreductive nitroimidazolyl prodrugs (2005), J. Med. Chem., 48, 392-402.
[Panova 2004] Panova, N.G.; Shcheveleva, E.V.; Alexeev, C.S.; Mukhortov, V.G.; Zuev, A.N.; Mikhailov, S.N.; Esipov, R.S.; Chuvikovsky, D.V.; Miroshnikov, A.I. Use of 4-thiouridine and 4-thiothymidine in studies on pyrimidine nucleoside phosphorylases (2004), Mol. Biol., 38, 770-776.
[Panova 2007] Panova, N.G.; Alexeev, C.S.; Kuzmichov, A.S.; Shcheveleva, E.V.; Gavryushov, S.A.; Polyakov, K.M.; Kritzyn, A.M.; Mikhailov, S.N.; Esipov, R.S.; Miroshnikov, A.I. Substrate specificity of Escherichia coli thymidine phosphorylase (2007), Biochemistry, 72, 21-28.
[Kalman 2005] Kalman, T.I.; Lai, L. 6-Substituted 5-fluorouracil derivatives as transition state analogue inhibitors of thymidine phosphorylase (2005), Nucleosides Nucleotides Nucleic Acids, 24, 367-373.
[Liekens 2006] Liekens, S.; Balzarini, J.; Hernandez, A.I.; De Clercq, E.; Priego, E.M.; Camarasa, M.J.; Perez-Perez, M.J. Thymidine phosphorylase is noncompetitively inhibited by 5-O-trityl-inosine (KIN59) and related compounds (2006), Nucleosides Nucleotides Nucleic Acids, 25, 975-980.
[Reigan 2008] Reigan, P.; Gbaj, A.; Stratford, I.J.; Bryce, R.A.; Freeman, S. Xanthine oxidase-activated prodrugs of thymidine phosphorylase inhibitors (2008), Eur. J. Med. Chem., 43, 1248-1260.
[Jain 2010] Jain, H.V.; Rasheed, R.; Kalman, T.I. The role of phosphate in the action of thymidine phosphorylase inhibitors: implications for the catalytic mechanism (2010), Bioorg. Med. Chem. Lett., 20, 1648-1651.
[Khan 2009] Khan, K.M.; Ambreen, N.; Hussain, S.; Perveen, S.; Choudhary, M.I. Schiff bases of 3-formylchromone as thymidine phosphorylase inhibitors (2009), Bioorg. Med. Chem., 17, 2983-2988.
[Petaccia 2016] Petaccia, M.; Gentili, P.; Besker, N.; DAbramo, M.; Giansanti, L.; Leonelli, F.; La Bella, A.; Gradella Villalva, D.; Mancini, G. Kinetics and mechanistic study of competitive inhibition of thymidine phosphorylase by 5-fluoruracil derivatives (2016), Colloids Surf. B Biointerfaces, 140, 121-127.
[Javaid 2017] Javaid, S.; Ishtiaq, M.; Shaikh, M.; Hameed, A.; Choudhary, M.I. Thymidine esters as substrate analogue inhibitors of angiogenic enzyme thymidine phosphorylase in vitro (2017), Bioorg. Chem., 70, 44-56 .
[Uddin 2018] Uddin, I.; Taha, M.; Rahim, F.; Wadood, A. Synthesis and molecular docking study of piperazine derivatives as potent inhibitor of thymidine phosphorylase (2018), Bioorg. Chem., 78, 324-331 .
[Iftikhar 2018] Iftikhar, F.; Yaqoob, F.; Tabassum, N.; Jan, M.S.; Sadiq, A.; Tahir, S.; Batool, T.; Niaz, B.; Ansari, F.L.; Choudhary, M.I.; Rashid, U. Design, synthesis, in-vitro thymidine phosphorylase inhibition, in-vivo antiangiogenic and in-silico studies of C-6 substituted dihydropyrimidines (2018), Bioorg. Chem., 80, 99-111 .
[Shahzad 2019] Shahzad, S.A.; Yar, M.; Khan, Z.A.; Shahzadi, L.; Naqvi, S.A.R.; Mahmood, A.; Ullah, S.; Shaikh, A.J.; Sherazi, T.A.; Bale, A.T.; Kukulowicz, J.; Bajda, M. Identification of 1,2,4-triazoles as new thymidine phosphorylase inhibitors future anti-tumor drugs (2019), Bioorg. Chem., 85, 209-220 .
[Zaman 2019a] Zaman, K.; Rahim, F.; Taha, M.; Wadood, A.; Adnan Ali Shah, S.; Gollapalli, M.; Ullah, F.; Ahmed, A. Synthesis, thymidine phosphorylase, angiogenic inhibition and molecular docking study of isoquinoline derivatives (2019), Bioorg. Chem., 89, 102999 .
[Taha 2020] Taha, M.; Aldhamin, E.A.J.; Almandil, N.B.; Anouar, E.H.; Uddin, N.; Alomari, M.; Rahim, F.; Adalat, B.; Ibrahim, M.; Nawaz, F.; Iqbal, N.; Alghanem, B.; Altolayyan, A.; Khan, K.M. Synthesis of indole based acetohydrazide analogs Their in vitro and in silico thymidine phosphorylase studies (2020), Bioorg. Chem., 98, 103745 .
[Bera 2016] Bera, H.; Chigurupati, S. Recent discovery of non-nucleobase thymidine phosphorylase inhibitors targeting cancer (2016), Eur. J. Med. Chem., 124, 992-1003 .
[Javaid 2019] Javaid, S.; Shaikh, M.; Fatima, N.; Choudhary, M.I. Natural compounds as angiogenic enzyme thymidine phosphorylase inhibitors in vitro biochemical inhibition, mechanistic, and in silico modeling studies (2019), PLoS ONE, 14, e0225056 .
[Korol 2023] Korol, N.; Holovko-Kamoshenkova, O.M.; Slivka, M.; Pallah, O.; Onysko, M.Y.; Kryvovyaz, A.; Boyko, N.V.; Yaremko, O.V.; Mariychuk, R. Synthesis, biological evaluation and molecular docking studies of novel series of bis-1,2,4-triazoles as thymidine phosphorylase inhibitor (2023), Adv. Appl. Bioinform. Chem., 16, 93-102.
[Shahzad 2020] Shahzad, S.A.; Sarfraz, A.; Yar, M.; Khan, Z.A.; Naqvi, S.A.R.; Naz, S.; Khan, N.A.; Farooq, U.; Batool, R.; Ali, M. Synthesis, evaluation of thymidine phosphorylase and angiogenic inhibitory potential of ciprofloxacin analogues Repositioning of ciprofloxacin from antibiotic to future anticancer drugs (2020), Bioorg. Chem., 100, 103876.
[Petaccia 2021] Petaccia, M.; Giansanti, L.; Wilson, J.N.; Lee, H.; Battista, S.; Mancini, G. Fluorescent molecular rotors as sensors for the detection of thymidine phosphorylase (2021), Bioorg. Med. Chem., 29, 115881.
[Cui 2023] Cui, T.M.; Altaf, M.; Aldarhami, A.; Bazaid, A.S.; Saeedi, N.H.; Alkayyal, A.A.; Alshabrmi, F.M.; Ali, F.; Aladhadh, M.; Khan, M.Y.; Alsaiari, A.A.; Ma, Y.R. Dihydropyrimidone derivatives as thymidine phosphorylase inhibitors Inhibition kinetics, cytotoxicity, and molecular docking (2023), Molecules, 28, 3634.
[Javaid 2020] Javaid, S.; Saad, S.M.; Zafar, H.; Malik, R.; Khan, K.M.; Choudhary, M.I.; Rahman, A.U. Thymidine phosphorylase and prostrate cancer cell proliferation inhibitory activities of synthetic 4-hydroxybenzohydrazides In vitro, kinetic, and in silico studies (2020), PLoS ONE, 15, e0227549.